Disease: STAR syndrome
KEGG disease H01156
Category: Congenital malformation

STAR syndrome is an X-linked dominant disorder caused by mutations in the cyclin family member FAM58A characterized by syndactyly, telecanthus, and anogenital and renal malformations. The cardinal features of this syndrome are a characteristic facial appearance with apparent telecanthus and broad tripartite nasal tip, variable syndactyly of toes 2-5, hypoplastic labia, anal atresia, and urogenital malformations.

Genes
- FAM58A (cyclin Q)

Classification
- Human diseases > Congenital malformations > Other congenital malformations
- Human diseases in ICD-11 classification > 20 Developmental anomalies > Multiple developmental anomalies or syndromes > LD2F  Syndromes with multiple structural anomalies, without predominant body system involvement

Cross-references
- ICD-11: LD2F.1Y
- ICD-10: Q87.8
- MeSH: C567475
- OMIM: 300707

References
- Unger S et al. Mutations in the cyclin family member FAM58A cause an X-linked dominant disorder characterized by syndactyly, telecanthus and anogenital and renal malformations. Nat Genet 40:287-9 (2008) doi:10.1038/ng.86
